Organism: Symbiobacterium thermophilum (strain DSM 24528 / JCM 14929 / IAM 14863 / T)

Sub-pathway: D-alanine from L-alanine
Step 1 of 1: Alanine racemase, gene alr (STH2936), UniProt Q67K79, EC 5.1.1.1
  L-alanine = D-alanine [RHEA:20249]
  Cofactors: pyridoxal 5'-phosphate
  Evidence for the pathway: by sequence model

Pathway: D-alanine biosynthesis (amino-acid biosynthesis) in Symbiobacterium thermophilum (strain DSM 24528 / JCM 14929 / IAM 14863 / T).
